As yet unknown side of DC secretion post-TLR activation, and trafficking molecules currently identified in DC function
An Emerging Role for SNARE Proteins in Dendritic Cell Function. Laura E. Collins, et al. Front Immunol. 2015;6:133. PMC4379939, Figure 1

The as yet unknown side of DC secretion post-TLR activation, and trafficking molecules currently identified in DC function. Following TLR activation with TLR ligands, such as LPS, DCs activate intracellular pathways that lead to the transcription of inflammatory mediators, such as cytokines. While this pathway is extremely well defined (black arrows), very little is known of the post-transcriptional pathway and how proteins, in particular cytokines, are trafficked out of the DC. It is evident from other cell types that SNARE proteins play a role in secretion of cytokines; however, to date, their specific role has not yet been described. SNARE importance in DCs has been highlighted by studies that demonstrate that STX4 on the phagosome interacts with Sec22b on the ER-Golgi intermediate compartment, which is required for cross-presentation and MyD88-dependent TLR signaling, and results in phosphorylation of SNAP23 present on the phagosome. This leads to fusion with endosomal recycling compartment (ERC) and ultimately cross-presentation. Furthermore, VAMP8 has been shown to be a negative regulator of phagocytosis (red arrows). Our recent work has indicated a role for STX3 in IL-6 and possibly MIP1-α secretion (green arrows). This work and others also suggests a role for STX11 in DC function as it is highly up-regulated post TLR2, TLR4, and TLR7 activation.

Possible Homo sapiens genes, matched automatically to the figure's text: MAL, MYD88, STX4, TRAF6, VAMP8, VAMP3, RAB11A, SNAP23, SEC22B, STX3
